Carotenoid (A) and chlorophyll (B) metabolic pathway in tobacco leaves during curing
Comparative Proteomic Analysis by iTRAQ Reveals that Plastid Pigment Metabolism Contributes to Leaf Color Changes in Tobacco (Nicotiana tabacum) during Curing. Shengjiang Wu, et al. Int J Mol Sci. 2020 Apr;21(7):2394. PMC7178154, F6

The carotenoid (A) and chlorophyll (B) metabolic pathway in tobacco leaves during curing. Up-regulated proteins or increased metabolites are marked with upward red arrows, while down-regulated proteins or decreased metabolites are marked with downward green arrows. The numbers represent the fold change. The left arrows or numbers represented the difference of proteins or metabolites during 0–48 h, the middle arrows or numbers indicated the difference during 0–72 h, and the right indicated the difference during 48–72 h. Gi numbers and ratios of the DEPs are shown in . (A) GGPP, geranylgeranyl diphosphate; PSY, phytoene synthase; PDS, phytoene desaturase; ZDS, ζ-carotene desaturase; CRTISO, carotenoid isomerase; LCYB, lycopene β-cyclase; LCYE, lycopeneε-cyclase; BCH, β-carotene hydroxylase; NSY, neoxanthin synthase. (B) Chlide a/b, chlorophyllide a/b; MCS, metal-chelating substance; CAO, chlorophyllide-a oxygenase; Pheide a, pheophorbide a; Chl a/b, chlorophyll a/b; 7HChl a, 7-Hydroxy-chlorophyll a; NCCs, non-fluorescent chlorophyll catabolites.

Candidate Homo sapiens genes, from OCR of the figure and alias matching: SLC26A4, NKX2-1, CHRDL1, CHIA, ENO1
